# spiramide
Type: synthetic organic

Targets:
5-HT2A receptor [HTR2A] (antagonist; pKi 7.6; human; PMID 15322733)
5-HT2B receptor [HTR2B] (antagonist; pKi 6.0; human; PMID 15322733)
5-HT2C receptor [HTR2C] (antagonist; pKi 5.8; human; PMID 15322733)